Text mining of the figure suggests these Mus musculus genes: Th, Tag, Ucp1

Caption: The non-shivering thermogenesis activation pathway. Cold stress is sensed by the brain (A) and signals the sympathetic nervous system to release norepinephrine (NE) (B) that interact with b-adrenergic receptor (b-AR) on brown adipocytes (C). As a result, triglycerides (TAG) are broken down to free fatty acids (FFA) (D) that interact with uncoupling protein-1 (UCP-1) (E) to induce the mitochondria to generate heat (E). The thyroid hormone (TH) plays a role in the cold stress (F) sensor region of the brain (G).
Paper: Thermoneutrality and Immunity: How Does Cold Stress Affect Disease?. Fiorella Vialard, et al. Front Immunol. 2020;11:588387. PMC7714907, F1
Pathway figure: Non-shivering thermogenesis activation pathway
